CyclinD3/CDK11A
Type: complex
Organism: Homo sapiens
Identifier: SIGNOR-C542
Members: CCND3, CDK11A

Curated causal relations that act on it:
1. CCND3 (G1/S-specific cyclin-D3) is a component of CyclinD3/CDK11A (complex).
  Evidence (PMID 12082095; in vitro): Interaction of p58(PITSLRE), a G2/M-specific protein kinase, with cyclin D3 
2. CDK11A (Cyclin-dependent kinase 11A) is a component of CyclinD3/CDK11A (complex).
  Evidence (PMID 12082095; in vitro): Interaction of p58(PITSLRE), a G2/M-specific protein kinase, with cyclin D3 